GguR regulon
Pseudomonas syringae pv. tomato str. DC3000, RegPrecise 3

Biological process: Glucuronate utilization; Glucarate utilization; Galacturonate utilization; Galactarate utilization
Regulator family: GntR/Others
Regulator locus tag: PSPTO3283
Regulog: GguR - Pseudomonadaceae
Regulator type: Transcription factor
Size: 12 genes in 4 operons
Method: comparative genomics reconstruction; positions are relative to the first gene's start codon

Regulated operons:
- kgsD. Site: AAGTTGTACGATGACTG at -163 (score 5.1). Genes: kgsD (PSPTO3323): Alpha-ketoglutaric semialdehyde dehydrogenase (EC 1.2.1.26).
- kdgD-garP-garD. Site: CAGTTGTACGATGACTT at -77 (score 5.1). Genes: kdgD (PSPTO4549): 5-dehydro-4-deoxyglucarate dehydratase (EC 4.2.1.41); garP (PSPTO4548): D-galactarate permease; garD (PSPTO4547): D-galactarate dehydratase (EC 4.2.1.42).
- exuT. Sites: CAGTCATCGTATAACGA at -385 (score 4.2); ATGTTGTACGACAACAT at -265 (score 5.6). Genes: exuT (PSPTO5219): Hexuronate transporter.
- udh-uxuL-uxuP-uxuQ-uxuM-PF00892-aldE. Site: AAGTCATACGACAACAG at -48 (score 5.1). Genes: udh (PSPTO1053): Uronate dehydrogenase (EC 1.1.1.203); uxuL (PSPTO1052): Predicted glucuronolactone/galactarolactone lactonase; uxuP (PSPTO1051): Predicted glucuronate /galacturonate TRAP-type transporter, periplasmic component; uxuQ (PSPTO1050): Predicted glucuronate /galacturonate TRAP-type transporter, small permease component; uxuM (PSPTO1049): Predicted glucuronate /galacturonate TRAP-type transporter, large permease component; PF00892 (PSPTO1048): Drug/metabolite transporter; aldE (PSPTO1047): Aldose 1-epimerase (EC 5.1.3.3).
